Reaction: Glycerate 1,3-bisphosphate + 2-Deoxy-D-ribose 5-phosphate <-> Glycerate 3-phosphate + 2-Deoxy-D-ribose 1,5-bisphosphate (SABIO-RK)